Sulfotransferase 2A1 (gene SULT2A1, UniProt P15709, HMDBP12663); also called ST2A1, Bile salt sulfotransferase, Hydroxysteroid sulfotransferase, ST-20, ST

Organism: Rattus norvegicus
EC: 2.8.2.2, 2.8.2.14
Specific function: Sulfotransferase that utilizes 3'-phospho-5'-adenylyl sulfate (PAPS) as sulfonate donor to catalyze the sulfonation of steroids and bile acids in the liver and adrenal glands (By similarity). Mediates the sulfation of a wide range of steroids and sterols, including pregnenolone, androsterone, DHEA, bile acids, cholesterol and as well many xenobiotics that contain alcohol and phenol functional groups (PubMed:7854148). Sulfonation increases the water solubility of most compounds, and therefore their renal excretion, but it can also result in bioactivation to form active metabolites. Plays an important role in maintening steroid and lipid homeostasis. Plays a key role in bile acid metabolism (By similarity). In addition, catalyzes the metabolic activation of potent carcinogenic polycyclic arylmethanols (PubMed:7854148).
Domains: Sulfotransfer_1 (PF00685)

Pathways
Bile secretion (map04976); Chemical carcinogenesis - DNA adducts (map05204); Metabolism of xenobiotics by cytochrome P450 (map00980)

Associated metabolites
Bile acid

Gene Ontology
Biological process: cellular response to vitamin D; sulfation; response to activity; thyroid hormone metabolic process; response to insecticide; response to nutrient levels; 3'-phosphoadenosine 5'-phosphosulfate metabolic process; steroid metabolic process; cholesterol metabolic process; ethanol catabolic process; aging; xenobiotic metabolic process; drug metabolic process
Cellular component: cytosol; cytoplasm
Molecular function: bile-salt sulfotransferase activity; alcohol sulfotransferase activity; steroid sulfotransferase activity; sulfotransferase activity; 3'-phosphoadenosine 5'-phosphosulfate binding; transferase activity

References
PMID 15057822, PMID 2590219, PMID 8033273, PMID 7854148